Type: peptide

Targets:
PTH1 receptor [PTH1R] (agonist, full agonist; pIC50 6.5; human; PMID 8702701)
PTH2 receptor [PTH2R] (agonist, full agonist; pIC50 5.7; human; PMID 8702701)

Ligand: PTHrP-(1-36)